A compound

## Properties
  Formula: C8H9NO2
  Exact mass: 151.0633
  Mol weight: 151.16

## Reactions
  this compound + [Reduced NADPH---hemoprotein reductase] + Oxygen <=> (S)-4-Hydroxymandelonitrile + [Oxidized NADPH---hemoprotein reductase] + 2 H2O (R05728, EC 1.14.14.37)
  N,N-Dihydroxy-L-tyrosine <=> this compound + CO2 + H2O (R07190, EC 1.14.14.36)
  L-Tyrosine + 2 Oxygen + 2 [Reduced NADPH---hemoprotein reductase] <=> this compound + 2 [Oxidized NADPH---hemoprotein reductase] + 3 H2O + CO2 (R10671, EC 1.14.14.36)
  this compound + L-Cysteine + NADPH + Oxygen + H+ <=> S-(Hydroxyphenylacetothiohydroximoyl)-L-cysteine + NADP+ + 2 H2O (R10672, EC 1.14.14.45)
  this compound <=> (Z)-4-Hydroxyphenylacetaldehyde oxime (R11442, EC 1.14.14.37)

## Pathways
  Cyanoamino acid metabolism (map00460)
  Metabolic pathways (map01100)
  Biosynthesis of secondary metabolites (map01110)
  2-Oxocarboxylic acid metabolism (map01210)

## Modules
  Cyanogenic glycoside biosynthesis, tyrosine => dhurrin (M00369)

This compound is (E)-4-Hydroxyphenylacetaldoxime.
KEGG compound C04350
Also called: (E)-4-Hydroxyphenylacetaldehyde oxime; (E)-[4-Hydroxyphenylacetaldehyde oxime]

## Cross-references
  PubChem: 6999
  ChEBI: 15666
  J-GLOBAL: J2.750.202D J640.420K
